Reaction: diphosphate + AMP + L-Glutamyl-tRNA(Gln) = ATP + a tRNAGln + L-glutamate
Not balanced or not checked.
Compounds:
- diphosphate (MNXM11; chebi:33019), HO7P2, charge -3, SMILES [H]OP(=O)([O-])OP(=O)([O-])[O-]
- AMP (MNXM728294; chebi:456215), C10H12N5O7P, charge -2, SMILES NC1=NC=NC2=C1N=CN2[C@@H]1O[C@H](COP(=O)([O-])[O-])[C@@H](O)[C@H]1O
- L-Glutamyl-tRNA(Gln) (MNXM731036; keggC:C06112), C25H36N6O19P2*2, charge 0, SMILES [*][C@@H]1O[C@H](CO)[C@@H](OP(=O)(O)OC[C@H]2O[C@@H]([*])[C@H](O)[C@@H]2OP(=O)(O)OC[C@H]2O[C@@H](N3C=NC4=C3N=CN=C4N)[C@H](OC(=O)[C@@H](N)CCC(=O)O)[C@@H]2O)[C@H]1O
- ATP (MNXM3; chebi:30616), C10H12N5O13P3, charge -4, SMILES NC1=NC=NC2=C1N=CN2[C@@H]1O[C@H](COP(=O)([O-])OP(=O)([O-])OP(=O)([O-])[O-])[C@@H](O)[C@H]1O
- a tRNAGln (MNXM71; metacycM:GLN-tRNAs), C28H34N11O21P3*, charge -3, SMILES [*]OP(=O)([O-])OC[C@H]1O[C@@H](N2C=CC(N)=NC2=O)[C@H](O)[C@@H]1OP(=O)([O-])OC[C@H]1O[C@@H](N2C=CC(N)=NC2=O)[C@H](O)[C@@H]1OP(=O)([O-])OC[C@H]1O[C@@H](N2C=NC3=C(N)N=CN=C32)[C@H](O)[C@@H]1O
- L-glutamate (MNXM741173; chebi:29985), C5H8NO4, charge -1, SMILES [NH3+][C@@H](CCC(=O)[O-])C(=O)[O-]

The same reaction in each source database:
- KEGG: ATP + L-Glutamate + tRNA(Gln) <=> AMP + Diphosphate + L-Glutamyl-tRNA(Gln)

Names: L-glutamate:tRNA(Gln) ligase (AMP-forming); glutamate--tRNA(Gln) ligase
EC numbers: 6.1.1.24 (glutamate--tRNA(Gln) ligase)
Source identifiers: KEGG R03651
MetaNetX MNXR145085
